# Respiratory Distress Syndrome
Organism: Homo sapiens
Source: DisGeNet, disease

Members (3):
- ABCA3, SFTPB, SFTPC